MNXR205056: reaction in the MetaNetX namespace

Reaction: (13Z,16Z,19Z)-docosa-13,16,19-trienoyl-CoA (MNXM1554471) + H2O (WATER) = 4 H(+) (MNXM1) + CoA (MNXM727276) + 13,16,19-Docosatrienoic acid (MNXM729337)
Mass and charge balanced.

The same reaction in each source database:
- VMH HMR_0386: Water + 13Z,16Z,19Z-Docosatrienoyl Coenzyme A => h + Coenzyme A + Docosatrienoic acid
